ZDHHC3 (Homo sapiens): relations recorded in Comparative Toxicogenomics Database
Pathway Commons computed the links between genes from records about chemicals. Many just mean that two genes share a chemical or a treatment in the cited papers.

ZDHHC3 has its expression controlled by INS [PMID 28628672].
ZDHHC3 is affected by 2-palmitoylglycerol [PMID 37199045]; 3-isobutyl-1-methyl-7H-xanthine [PMID 28628672]; Arsenic [PMID 25304211]; CGP 52608 [PMID 28238834]; aflatoxin B1 [PMID 27153756]; all-trans-retinoic acid [PMID 33167477]; atrazine [PMID 22378314]; benzo[a]pyrene [PMID 27901495]; bisphenol F [PMID 28628672]; carbamazepine [PMID 25979313]; cyclosporin A [PMID 20106945]; dexamethasone [PMID 28628672]; diethylstilbestrol [PMID 36621641]; doxorubicin [PMID 29803840]; indometacin [PMID 28628672]; sulforaphane [PMID 26833863]; temozolomide [PMID 31758290]; valproic acid [PMID 23179753].
ZDHHC3 is in a complex with RORA.